HSD3B2 (hydroxy-delta-5-steroid dehydrogenase, 3 beta- and steroid delta-isomerase 2)
Signalling relations curated in SPIKE. Organism: Homo sapiens.

Interacts with: PTBP1 (IP) [PMID 16713569]